Magnesium Sulfate
Oryctolagus cuniculus, Comparative Toxicogenomics Database, MeSH D008278

Effects on cell and tissue processes:
- Magnesium Sulfate inhibits the reaction [Norepinephrine results in increased regulation of blood pressure], in Cardiovascular System (PMID 6465220)
